Toll-like receptor 5 (TLR5, UniProt O60602)

Organism: Homo sapiens

Regulation
Flagellin activates (+) Toll-like receptor 5
Toll-like receptor 5 activates (+) MYD88,IRAK (myddosome)

Function
Participates in the innate immune response to microbial agents. Mediates detection of bacterial flagellins. Acts via MYD88 and TRAF6, leading to NF-kappa-B activation, cytokine secretion and the inflammatory response.